HOCl sensing affects biofilm formation and chemotaxis in pathogenic bacteria
Bacterial Defense Systems against the Neutrophilic Oxidant Hypochlorous Acid. Sadia Sultana, et al. Infect Immun. 2020 Jul;88(7):e00964-19. PMC7309615, FIG 5

HOCl sensing affects biofilm formation and chemotaxis in pathogenic bacteria. (Upper panel) Sublethal concentrations of HOCl turn planktonic P. aeruginosa into sessile biofilms. Upon exposure to HOCl, transcription of the P. aeruginosa PA3177 gene encoding a diguanylate cyclase is induced via an as-yet-unknown regulatory pathway. This results in elevated c-di-GMP levels (black arrow) and subsequent induction of exopolysaccharide Pel and Psl production (dotted arrow). The increased hydrophobicity triggers the surface attachment and ultimately results in the switch from planktonic growth to nonmotile biofilm formation. (Lower panel) Cytosolic transducer-like protein D (TlpD) serves as a redox sensor in H. pylori to translate changes in HOCl concentrations. In the absence of HOCl, TlpD’s conserved cysteine in the chemoreceptor zinc-binding (CZB) domain is reduced and coordinates a Zn2+ ion. In its reduced state, TlpD induces the autophosphorylation of chemotaxis phosphorelation system CheA/CheY. CheY-Pi directly interacts with the flagellar rotor (labeled yellow), resulting in a temporary reversal of flagellar rotation (as indicated by arrows). In the presence of HOCl, the conserved cysteine is oxidized, Zn2+ is released, and the signaling is reversibly inactivated, resulting in a smooth swimming behavior (chemoattraction).
